3-chlorocatechol degradation in Pseudomonas aeruginosa

Class: Aromatic compound metabolism

Member: Maleylacetate reductase, gene clcE, UniProt O87612, EC 1.3.1.32
  3-oxoadipate + NAD(+) = maleylacetate + NADH + H(+) [RHEA:16981]
  3-oxoadipate + NADP(+) = maleylacetate + NADPH + H(+) [RHEA:16985]
